MNXR171719: reaction in the MetaNetX namespace

Reaction: betaenone C = betaenone A
Mass and charge balanced.
Compounds:
- betaenone C (MNXM747835; chebi:145053), C21H34O5, charge 0, SMILES CC[C@@H](C)[C@@H]1[C@](C)(C(=O)/C=C\O)[C@H]2[C@H](C)C[C@@](C)(O)C[C@@H]2C(=O)[C@@]1(C)O
- betaenone A (MNXM747837; chebi:145055), C21H34O5, charge 0, SMILES CC[C@@H](C)[C@@H]1[C@]2(C)C(=O)/C(=C\O)[C@@](O)([C@H]3C[C@](C)(O)C[C@@H](C)[C@@H]32)[C@@]1(C)O

The same reaction in each source database:
- Rhea 61896: betaenone C = betaenone A
